Therapeutic approaches for Treg enrichment in vivo
Regulatory T Lymphocytes in Periodontitis: A Translational View. Carla Alvarez, et al. Mediators Inflamm. 2018;2018:7806912. PMC5901475, F2

Therapeutic approaches for Treg enrichment in vivo. There is an array of systemically or locally delivered molecules that may promote Treg proliferation, phenotype stability, and functionality in vivo. Among them, IL-2 has been described as a major growth factor for T cells, particularly important for Treg physiology. IL-2 binds to its receptor CD25, whose signaling pathway induces Foxp3 expression on Tregs and inhibits Th17 differentiation. Foxp3 enables the expression of canonical Treg features, such as CTLA-4, GITR, and anti-inflammatory cytokines. On the other hand, all-trans retinoic acid (atRA) and calcitriol (VitD3), active metabolites of vitamins A and D, have shown to reinforce suppressive functions of Tregs. atRA induces the binding of the RA receptor (RAR) and the retinoic X receptor (RXR) to an intronic enhancer of foxp3 gene locus, increasing its expression. Similarly, VitD3 binds to the vitamin D receptor (VDR), which later binds to RXR, forming a heterodimer that translocates towards the nucleus to promote Foxp3 expression. Also, VitD3 induces tolerogenic dendritic cells (DC Tol), with an immature phenotype that may drive Treg responses. Rapamycin (RAPA) inhibits mTOR signaling pathway, allowing preferential expansion of Tregs, and blocks critical Teff functions. Additionally, IL-33 binds to ST2 receptor, promoting further Foxp3 and ST2 expression on Tregs. Also, indirectly, IL-33 supports Treg expansion, inducing IL-2 secretion by myeloid cells, which stimulates additional ST2 expression. Finally, CCL22-loaded nanoparticles may recruit CCR4+ Tregs locally, decreasing Teffs and their pro-inflammatory functions.

Possible Homo sapiens genes, matched automatically to the figure's text: ST2, FOXP3, IL33, MTOR, CCR4, CCL22, VDR
